A compound

[Properties]
* Formula: C18H37N4O14P
* Exact mass: 564.2044
* Mol weight: 564.48

[Reactions]
* ATP + Kanamycin A <=> ADP + this compound (R01888, EC 2.7.1.95)

The compound described above: Kanamycin A 3'-phosphate
KEGG compound C03281
Also called: Kanamycin 3'-phosphate

[Cross-references]
* CAS: 17029-36-6
* PubChem: 6140
* NIKKAJI: J2.741.520B
